lipopolysaccharide, E coli O55-B5 (part 7 of 12)
Mus musculus, Comparative Toxicogenomics Database, MeSH C482199

- naringenin inhibits the reaction [lipopolysaccharide, E coli O55-B5 results in increased expression of NOS2 protein] (PMID 15316927)
- NOS2 protein results in increased susceptibility to lipopolysaccharide, E coli O55-B5 (PMID 24675228)
- quercetin 3-O-glucuronide inhibits the reaction [lipopolysaccharide, E coli O55-B5 results in increased expression of NOS2 protein] (PMID 27257013)
- Quercetin inhibits the reaction [lipopolysaccharide, E coli O55-B5 results in increased expression of NOS2 protein] (PMID 27257013)
- Resveratrol inhibits the reaction [lipopolysaccharide, E coli O55-B5 results in increased expression of NOS2 mRNA] (PMID 24041027, 25651848)
- S-allylmercapto-N-acetylcysteine inhibits the reaction [lipopolysaccharide, E coli O55-B5 results in increased expression of NOS2 mRNA] (PMID 37369159)
- S-allylmercapto-N-acetylcysteine inhibits the reaction [lipopolysaccharide, E coli O55-B5 results in increased expression of NOS2 protein] (PMID 37369159)
- Selenium inhibits the reaction [lipopolysaccharide, E coli O55-B5 results in increased expression of NOS2 mRNA] (PMID 17630198)
- [Selenium inhibits the reaction [lipopolysaccharide, E coli O55-B5 results in increased expression of NOS2 mRNA]] which results in decreased chemical synthesis of Nitric Oxide (PMID 17630198)
- sorbinil inhibits the reaction [lipopolysaccharide, E coli O55-B5 results in increased expression of NOS2 mRNA] (PMID 24021941)
- sorbinil inhibits the reaction [lipopolysaccharide, E coli O55-B5 results in increased expression of NOS2 protein] (PMID 24021941)
- T 0070907 inhibits the reaction [VCE-003 analog inhibits the reaction [lipopolysaccharide, E coli O55-B5 results in increased expression of NOS2 mRNA]] (PMID 29338785)
- tin protoporphyrin IX inhibits the reaction [Resveratrol inhibits the reaction [lipopolysaccharide, E coli O55-B5 results in increased expression of NOS2 mRNA]] (PMID 24041027)
- VCE-003 analog inhibits the reaction [lipopolysaccharide, E coli O55-B5 results in increased expression of NOS2 mRNA] (PMID 29338785)
- VCE-003 inhibits the reaction [lipopolysaccharide, E coli O55-B5 results in increased expression of NOS2 mRNA] (PMID 29338785)
- zopolrestat inhibits the reaction [lipopolysaccharide, E coli O55-B5 results in increased expression of NOS2 mRNA] (PMID 24021941)
- zopolrestat inhibits the reaction [lipopolysaccharide, E coli O55-B5 results in increased expression of NOS2 protein] (PMID 24021941)
- [lipopolysaccharide, E coli O55-B5 co-treated with Benzo(a)pyrene] affects the expression of NOX1 mRNA (PMID 28987381)
- leonurine inhibits the reaction [lipopolysaccharide, E coli O55-B5 results in increased expression of NOX4 protein] (PMID 31005592)
- MW167 inhibits the reaction [lipopolysaccharide, E coli O55-B5 results in increased expression of NPPB protein] (PMID 37671635)
- [6-methoxyflavone co-treated with lipopolysaccharide, E coli O55-B5] results in increased expression of NQO1 protein (PMID 35272244)
- [Galactosamine co-treated with lipopolysaccharide, E coli O55-B5] results in increased expression of NQO1 mRNA (PMID 28887131)
- [lipopolysaccharide, E coli O55-B5 co-treated with arsenite] results in increased expression of NQO1 mRNA (PMID 25680285)
- [lipopolysaccharide, E coli O55-B5 co-treated with Benzo(a)pyrene] affects the activity of NQO1 protein (PMID 28987381)
- [lipopolysaccharide, E coli O55-B5 co-treated with Benzo(a)pyrene] affects the expression of NQO2 mRNA (PMID 28987381)
- [trovafloxacin co-treated with lipopolysaccharide, E coli O55-B5] results in decreased expression of NR2F6 mRNA (PMID 18930950)
- [lipopolysaccharide, E coli O55-B5 co-treated with Resveratrol] results in increased expression of NRF1 mRNA (PMID 24041027)
- tin protoporphyrin IX inhibits the reaction [[lipopolysaccharide, E coli O55-B5 co-treated with Resveratrol] results in increased expression of NRF1 mRNA] (PMID 24041027)
- [trovafloxacin co-treated with lipopolysaccharide, E coli O55-B5] results in decreased expression of NUDT7 mRNA (PMID 18930950)
- Kynurenic Acid inhibits the reaction [lipopolysaccharide, E coli O55-B5 results in decreased expression of OCLN protein] (PMID 35123988)
- [lipopolysaccharide, E coli O55-B5 co-treated with Ethanol] results in decreased expression of OCLN protein (PMID 33516661)
- [trovafloxacin co-treated with lipopolysaccharide, E coli O55-B5] results in increased expression of PDE4B mRNA (PMID 18930950)
- [ligustilide co-treated with lipopolysaccharide, E coli O55-B5] results in increased expression of PDK4 mRNA (PMID 33130971)
- Tetrachlorodibenzodioxin promotes the reaction [lipopolysaccharide, E coli O55-B5 results in decreased expression of PDLIM2 protein] (PMID 29885354)
- [trovafloxacin co-treated with lipopolysaccharide, E coli O55-B5] results in decreased expression of PEX2 mRNA (PMID 18930950)
- [lipopolysaccharide, E coli O55-B5 co-treated with Progesterone] results in decreased expression of PGR protein alternative form (PMID 23409146)
- [trovafloxacin co-treated with lipopolysaccharide, E coli O55-B5] results in increased expression of PHLDA1 mRNA (PMID 18930950)
- [lipopolysaccharide, E coli O55-B5 co-treated with Galactosamine] results in increased phosphorylation of PIK3R1 protein (PMID 37934488)
- [trovafloxacin co-treated with lipopolysaccharide, E coli O55-B5] results in increased expression of PIP5K1A mRNA (PMID 18930950)
- [trovafloxacin co-treated with lipopolysaccharide, E coli O55-B5] results in decreased expression of PISD mRNA (PMID 18930950)
- [trovafloxacin co-treated with lipopolysaccharide, E coli O55-B5] results in increased expression of PLK3 mRNA (PMID 18930950)
- [trovafloxacin co-treated with lipopolysaccharide, E coli O55-B5] results in increased expression of PNP2 mRNA (PMID 18930950)
- [trovafloxacin co-treated with lipopolysaccharide, E coli O55-B5] results in decreased expression of POLRMT mRNA (PMID 18930950)
- [lipopolysaccharide, E coli O55-B5 co-treated with Benzo(a)pyrene] affects the expression of POR mRNA (PMID 28987381)
- [cobaltous chloride co-treated with lipopolysaccharide, E coli O55-B5 co-treated with Phloretin] results in increased expression of PPARG mRNA (PMID 32408695)
- geraniol inhibits the reaction [[lipopolysaccharide, E coli O55-B5 co-treated with Galactosamine] results in decreased expression of PPARG mRNA] (PMID 30550845)
- geraniol inhibits the reaction [[lipopolysaccharide, E coli O55-B5 co-treated with Galactosamine] results in decreased expression of PPARG protein] (PMID 30550845)
- ligustilide inhibits the reaction [lipopolysaccharide, E coli O55-B5 affects the localization of PPARG protein] (PMID 33130971)
- ligustilide inhibits the reaction [lipopolysaccharide, E coli O55-B5 results in decreased expression of PPARG mRNA] (PMID 33130971)
- [lipopolysaccharide, E coli O55-B5 co-treated with Cannabidiol] results in decreased expression of PPARG mRNA (PMID 30742662)
- [lipopolysaccharide, E coli O55-B5 co-treated with Galactosamine] results in decreased expression of PPARG mRNA (PMID 30550845)
- [lipopolysaccharide, E coli O55-B5 co-treated with Galactosamine] results in decreased expression of PPARG protein (PMID 30550845)
- nuciferine inhibits the reaction [lipopolysaccharide, E coli O55-B5 results in decreased expression of PPARG protein] (PMID 30056259)
- Rosiglitazone inhibits the reaction [lipopolysaccharide, E coli O55-B5 results in decreased expression of PPARG protein] (PMID 29338785)
- VCE-003 inhibits the reaction [lipopolysaccharide, E coli O55-B5 results in decreased expression of PPARG protein] (PMID 29338785)
- [lipopolysaccharide, E coli O55-B5 co-treated with Resveratrol] results in increased expression of PPARGC1A mRNA (PMID 24041027)
- tin protoporphyrin IX inhibits the reaction [[lipopolysaccharide, E coli O55-B5 co-treated with Resveratrol] results in increased expression of PPARGC1A mRNA] (PMID 24041027)
- [trovafloxacin co-treated with lipopolysaccharide, E coli O55-B5] results in increased expression of PPP1R15A mRNA (PMID 18930950)
- [trovafloxacin co-treated with lipopolysaccharide, E coli O55-B5] results in decreased expression of PREB mRNA (PMID 18930950)
- (5-formylfuran-2-yl)methyl 4-hydroxy-2-methylenebutanoate inhibits the reaction [lipopolysaccharide, E coli O55-B5 results in increased phosphorylation of PRKCA protein] (PMID 24021941)
- (5-formylfuran-2-yl)methyl 4-hydroxy-2-methylenebutanoate inhibits the reaction [lipopolysaccharide, E coli O55-B5 results in increased phosphorylation of PRKCQ protein] (PMID 24021941)
- [trovafloxacin co-treated with lipopolysaccharide, E coli O55-B5] results in increased expression of PSMA5 mRNA (PMID 18930950)
- [trovafloxacin co-treated with lipopolysaccharide, E coli O55-B5] results in decreased expression of PTEN mRNA (PMID 18930950)
- 1-hydroxy-2-naphthoic acid analog inhibits the reaction [lipopolysaccharide, E coli O55-B5 results in increased expression of PTGS2 mRNA] (PMID 21667204)
- 1-hydroxy-2-naphthoic acid analog inhibits the reaction [lipopolysaccharide, E coli O55-B5 results in increased expression of PTGS2 protein] (PMID 21667204)
- 3-methylquercetin inhibits the reaction [lipopolysaccharide, E coli O55-B5 results in increased expression of PTGS2 mRNA] (PMID 24337631)
- 3-methylquercetin inhibits the reaction [lipopolysaccharide, E coli O55-B5 results in increased expression of PTGS2 protein] (PMID 24337631)
- (5-formylfuran-2-yl)methyl 4-hydroxy-2-methylenebutanoate inhibits the reaction [lipopolysaccharide, E coli O55-B5 results in increased expression of PTGS2 mRNA] (PMID 24021941)
- (5-formylfuran-2-yl)methyl 4-hydroxy-2-methylenebutanoate inhibits the reaction [lipopolysaccharide, E coli O55-B5 results in increased expression of PTGS2 protein] (PMID 24021941)
- 6-methoxyflavone inhibits the reaction [lipopolysaccharide, E coli O55-B5 results in increased expression of PTGS2 protein] (PMID 35272244)
- acetovanillone inhibits the reaction [lipopolysaccharide, E coli O55-B5 results in increased expression of PTGS2 protein] (PMID 24337631)
- Acetylcysteine inhibits the reaction [Drugs, Chinese Herbal inhibits the reaction [lipopolysaccharide, E coli O55-B5 results in increased expression of PTGS2 protein]] (PMID 19642688)
- Acetylcysteine inhibits the reaction [lipopolysaccharide, E coli O55-B5 results in increased expression of PTGS2 protein] (PMID 24337631)
- Acetylcysteine promotes the reaction [3-methylquercetin inhibits the reaction [lipopolysaccharide, E coli O55-B5 results in increased expression of PTGS2 protein]] (PMID 24337631)
- Drugs, Chinese Herbal inhibits the reaction [lipopolysaccharide, E coli O55-B5 results in increased expression of PTGS2 mRNA] (PMID 19642688)
- Drugs, Chinese Herbal inhibits the reaction [lipopolysaccharide, E coli O55-B5 results in increased expression of PTGS2 protein] (PMID 19642688)
- geraniol inhibits the reaction [lipopolysaccharide, E coli O55-B5 results in increased expression of PTGS2 protein] (PMID 29050341)
- Ivermectin inhibits the reaction [lipopolysaccharide, E coli O55-B5 results in increased expression of PTGS2 mRNA] (PMID 19168156)
- Ivermectin inhibits the reaction [lipopolysaccharide, E coli O55-B5 results in increased expression of PTGS2 protein] (PMID 19168156)
- nuciferine inhibits the reaction [lipopolysaccharide, E coli O55-B5 results in increased expression of PTGS2 protein] (PMID 37734199)
- quercetin 3-O-glucuronide inhibits the reaction [lipopolysaccharide, E coli O55-B5 results in increased expression of PTGS2 protein] (PMID 27257013)
- Quercetin inhibits the reaction [lipopolysaccharide, E coli O55-B5 results in increased expression of PTGS2 protein] (PMID 27257013)
- sorbinil inhibits the reaction [lipopolysaccharide, E coli O55-B5 results in increased expression of PTGS2 mRNA] (PMID 24021941)
- sorbinil inhibits the reaction [lipopolysaccharide, E coli O55-B5 results in increased expression of PTGS2 protein] (PMID 24021941)
- sulforaphane inhibits the reaction [lipopolysaccharide, E coli O55-B5 results in increased expression of PTGS2 protein] (PMID 24337631)
- tin protoporphyrin IX inhibits the reaction [3-methylquercetin inhibits the reaction [lipopolysaccharide, E coli O55-B5 results in increased expression of PTGS2 protein]] (PMID 24337631)
- VCE-003 inhibits the reaction [lipopolysaccharide, E coli O55-B5 results in increased expression of PTGS2 mRNA] (PMID 29338785)
- zopolrestat inhibits the reaction [lipopolysaccharide, E coli O55-B5 results in increased expression of PTGS2 mRNA] (PMID 24021941)
- zopolrestat inhibits the reaction [lipopolysaccharide, E coli O55-B5 results in increased expression of PTGS2 protein] (PMID 24021941)
- PTN protein promotes the reaction [lipopolysaccharide, E coli O55-B5 results in increased expression of TNF protein] (PMID 39255863)
- [trovafloxacin co-treated with lipopolysaccharide, E coli O55-B5] results in increased expression of PTP4A1 mRNA (PMID 18930950)
- [trovafloxacin co-treated with lipopolysaccharide, E coli O55-B5] results in increased expression of PTPN2 mRNA (PMID 18930950)
- [lipopolysaccharide, E coli O55-B5 co-treated with Particulate Matter] results in increased expression of PTPRG mRNA (PMID 15522845)
- [lipopolysaccharide, E coli O55-B5 co-treated with Vehicle Emissions] results in increased expression of PTPRG mRNA (PMID 15522845)
- [Adenosine Triphosphate co-treated with lipopolysaccharide, E coli O55-B5] results in increased polymerization of PYCARD protein (PMID 36627344)
- genipin inhibits the reaction [lipopolysaccharide, E coli O55-B5 results in increased expression of PYCARD protein] (PMID 27262946)
- [lipopolysaccharide, E coli O55-B5 co-treated with Adenosine Triphosphate] results in decreased expression of PYCARD mRNA (PMID 29378952)
- tabersonine inhibits the reaction [[Adenosine Triphosphate co-treated with lipopolysaccharide, E coli O55-B5] results in increased polymerization of PYCARD protein] (PMID 36627344)
- [trovafloxacin co-treated with lipopolysaccharide, E coli O55-B5] results in increased expression of RCAN1 mRNA (PMID 18930950)
- [trovafloxacin co-treated with lipopolysaccharide, E coli O55-B5] results in decreased expression of RDX mRNA (PMID 18930950)
- [trovafloxacin co-treated with lipopolysaccharide, E coli O55-B5] results in increased expression of REL mRNA (PMID 18930950)
- 1,2-naphthoquinone inhibits the reaction [lipopolysaccharide, E coli O55-B5 results in increased localization of and results in increased activity of RELA protein] (PMID 21139339)
- 1-hydroxy-2-naphthoic acid analog inhibits the reaction [lipopolysaccharide, E coli O55-B5 affects the localization of RELA protein] (PMID 21667204)
- 2-(1-carboxy-2-(3-(3,5-dichlorobenzyl)-3H-imidazol-4-yl)ethylamino)-4-methylpentanoic acid inhibits the reaction [lipoxin A4 inhibits the reaction [lipopolysaccharide, E coli O55-B5 results in increased phosphorylation of and affects the localization of RELA protein]] (PMID 29969931)
- 2-chloro-5-nitrobenzanilide inhibits the reaction [ligustilide inhibits the reaction [lipopolysaccharide, E coli O55-B5 results in increased phosphorylation of and affects the localization of RELA protein]] (PMID 33130971)
- 2''-galloylhyperin inhibits the reaction [lipopolysaccharide, E coli O55-B5 results in increased phosphorylation of and affects the localization of RELA protein] (PMID 30849337)
- 3-(4-methylphenylsulfonyl)-2-propenenitrile inhibits the reaction [lipopolysaccharide, E coli O55-B5 affects the localization of RELA protein] (PMID 38237221)
- 3,5-dibromo-4-(3,4-dimethoxyphenyl)-1H-pyrrole-2-carboxylic acid ethyl ester analog inhibits the reaction [lipopolysaccharide, E coli O55-B5 affects the localization of RELA protein] (PMID 29247640)
- 3-oxo-29-noroleana-1,9(11),12-trien-2,20-dicarbonitrile inhibits the reaction [lipopolysaccharide, E coli O55-B5 affects the localization of RELA protein] (PMID 23373965)
- 4-hydroxybenzoic acid affects the reaction [lipopolysaccharide, E coli O55-B5 affects the phosphorylation of RELA protein] (PMID 39389441)
- 4-hydroxybenzoic acid inhibits the reaction [lipopolysaccharide, E coli O55-B5 results in increased phosphorylation of RELA protein] (PMID 39389441)
- (5-formylfuran-2-yl)methyl 4-hydroxy-2-methylenebutanoate inhibits the reaction [lipopolysaccharide, E coli O55-B5 affects the localization of RELA protein] (PMID 24021941)
- (5-formylfuran-2-yl)methyl 4-hydroxy-2-methylenebutanoate inhibits the reaction [lipopolysaccharide, E coli O55-B5 results in increased phosphorylation of RELA protein] (PMID 24021941)
- 6-methoxyflavone inhibits the reaction [lipopolysaccharide, E coli O55-B5 results in increased phosphorylation of RELA protein] (PMID 35272244)
- 7-Ala-angiotensin (1-7) inhibits the reaction [lipoxin A4 inhibits the reaction [lipopolysaccharide, E coli O55-B5 results in increased phosphorylation of and affects the localization of RELA protein]] (PMID 29969931)
- Acetylcysteine inhibits the reaction [lipopolysaccharide, E coli O55-B5 results in increased expression of RELA mRNA] (PMID 37369159)
- Acetylcysteine inhibits the reaction [lipopolysaccharide, E coli O55-B5 results in increased expression of RELA protein] (PMID 37369159)
- [Adenosine Triphosphate co-treated with lipopolysaccharide, E coli O55-B5] results in increased expression of and results in increased phosphorylation of RELA protein (PMID 33524445)
- [Arsenic Trioxide co-treated with 3-(4-methylphenylsulfonyl)-2-propenenitrile co-treated with lipopolysaccharide, E coli O55-B5] results in increased expression of RELA protein (PMID 38237221)
- Arsenic Trioxide promotes the reaction [3-(4-methylphenylsulfonyl)-2-propenenitrile inhibits the reaction [lipopolysaccharide, E coli O55-B5 affects the localization of RELA protein]] (PMID 38237221)
- bisphenol A diglycidyl ether inhibits the reaction [Phloretin inhibits the reaction [[cobaltous chloride co-treated with lipopolysaccharide, E coli O55-B5] results in increased phosphorylation of RELA protein]] (PMID 32408695)
- butyloxycarbonyl-phenylalanyl-leucyl-phenylalanyl-leucyl-phenylalanine inhibits the reaction [lipoxin A4 inhibits the reaction [lipopolysaccharide, E coli O55-B5 results in increased phosphorylation of and affects the localization of RELA protein]] (PMID 29969931)
- Cannabidiol inhibits the reaction [lipopolysaccharide, E coli O55-B5 results in increased phosphorylation of RELA protein] (PMID 19910459)
- Carbonyl Cyanide m-Chlorophenyl Hydrazone affects the reaction [lipopolysaccharide, E coli O55-B5 affects the localization of RELA protein] (PMID 33524445)
- [Carbonyl Cyanide m-Chlorophenyl Hydrazone co-treated with Adenosine Triphosphate co-treated with lipopolysaccharide, E coli O55-B5] results in decreased expression of RELA protein (PMID 33524445)
- Carbonyl Cyanide m-Chlorophenyl Hydrazone inhibits the reaction [[Adenosine Triphosphate co-treated with lipopolysaccharide, E coli O55-B5] results in increased phosphorylation of RELA protein] (PMID 33524445)
- Chloroquine inhibits the reaction [lipopolysaccharide, E coli O55-B5 results in increased activity of and affects the localization of RELA protein] (PMID 28134560)
- Chloroquine inhibits the reaction [lipopolysaccharide, E coli O55-B5 results in increased activity of RELA protein] (PMID 28134560)
- [cobaltous chloride co-treated with lipopolysaccharide, E coli O55-B5] results in increased phosphorylation of RELA protein (PMID 32408695)
- corynoline inhibits the reaction [lipopolysaccharide, E coli O55-B5 results in increased phosphorylation of RELA protein] (PMID 34477289)
- Dexamethasone inhibits the reaction [lipopolysaccharide, E coli O55-B5 results in increased phosphorylation of and affects the localization of RELA protein] (PMID 30849337)
- fuzheng huayu inhibits the reaction [[lipopolysaccharide, E coli O55-B5 co-treated with Adenosine Triphosphate] results in increased phosphorylation of RELA protein] (PMID 37544346)
- genipin inhibits the reaction [lipopolysaccharide, E coli O55-B5 results in increased phosphorylation of RELA protein] (PMID 27262946)
- Geraniin inhibits the reaction [lipopolysaccharide, E coli O55-B5 affects the localization of RELA protein] (PMID 27181634)
- geraniol inhibits the reaction [[lipopolysaccharide, E coli O55-B5 co-treated with Galactosamine] results in increased expression of RELA mRNA] (PMID 30550845)
- geraniol inhibits the reaction [[lipopolysaccharide, E coli O55-B5 co-treated with Galactosamine] results in increased expression of RELA protein modified form] (PMID 30550845)
- geraniol inhibits the reaction [lipopolysaccharide, E coli O55-B5 results in increased expression of RELA protein modified form] (PMID 29050341)
- Glycyrrhetinic Acid inhibits the reaction [lipopolysaccharide, E coli O55-B5 affects the localization of RELA protein] (PMID 23373965)
- GW 506033X inhibits the reaction [lipopolysaccharide, E coli O55-B5 results in increased activity of RELA protein] (PMID 28511573)
- GW 506033X inhibits the reaction [lipopolysaccharide, E coli O55-B5 results in increased phosphorylation of RELA protein] (PMID 28511573)
- Kynurenic Acid inhibits the reaction [lipopolysaccharide, E coli O55-B5 results in increased phosphorylation of RELA protein] (PMID 35123988)
- Kynurenic Acid promotes the reaction [lipopolysaccharide, E coli O55-B5 results in increased expression of RELA protein] (PMID 35123988)
- leonurine inhibits the reaction [lipopolysaccharide, E coli O55-B5 results in increased phosphorylation of RELA protein] (PMID 31005592)
- ligustilide inhibits the reaction [lipopolysaccharide, E coli O55-B5 results in increased phosphorylation of and affects the localization of RELA protein] (PMID 33130971)
- lipopolysaccharide, E coli O55-B5 affects the phosphorylation of and affects the expression of RELA protein (PMID 23906629)
- [lipopolysaccharide, E coli O55-B5 co-treated with Adenosine Triphosphate] results in increased phosphorylation of RELA protein (PMID 37544346)
- [lipopolysaccharide, E coli O55-B5 co-treated with Cannabidiol] results in increased expression of RELA mRNA (PMID 30742662)
- [lipopolysaccharide, E coli O55-B5 co-treated with Galactosamine] results in increased expression of RELA mRNA (PMID 30550845)
- [lipopolysaccharide, E coli O55-B5 co-treated with Galactosamine] results in increased expression of RELA protein modified form (PMID 30550845)
- lipopolysaccharide, E coli O55-B5 results in increased activity of and affects the localization of RELA protein (PMID 28134560)
- lipopolysaccharide, E coli O55-B5 results in increased localization of and results in increased activity of RELA protein (PMID 21139339)
- lipopolysaccharide, E coli O55-B5 results in increased phosphorylation of and affects the localization of RELA protein (PMID 29969931, 30849337, 33130971)
- lipoxin A4 inhibits the reaction [lipopolysaccharide, E coli O55-B5 results in increased phosphorylation of and affects the localization of RELA protein] (PMID 29969931)
- mitochondrial uncoupler BAM15 affects the reaction [lipopolysaccharide, E coli O55-B5 affects the localization of RELA protein] (PMID 33524445)
- [mitochondrial uncoupler BAM15 co-treated with Adenosine Triphosphate co-treated with lipopolysaccharide, E coli O55-B5] results in decreased expression of RELA protein (PMID 33524445)
- mitochondrial uncoupler BAM15 inhibits the reaction [[Adenosine Triphosphate co-treated with lipopolysaccharide, E coli O55-B5] results in increased phosphorylation of RELA protein] (PMID 33524445)
- naringin inhibits the reaction [lipopolysaccharide, E coli O55-B5 affects the localization of RELA protein] (PMID 22965302)
- Niclosamide affects the reaction [lipopolysaccharide, E coli O55-B5 affects the localization of RELA protein] (PMID 33524445)
- Niclosamide inhibits the reaction [[Adenosine Triphosphate co-treated with lipopolysaccharide, E coli O55-B5] results in increased expression of and results in increased phosphorylation of RELA protein] (PMID 33524445)
- Nocodazole inhibits the reaction [lipopolysaccharide, E coli O55-B5 affects the localization of RELA protein] (PMID 29247640)
- nuciferine inhibits the reaction [lipopolysaccharide, E coli O55-B5 results in increased phosphorylation of RELA protein] (PMID 30056259, 37734199)
- Particulate Matter promotes the reaction [lipopolysaccharide, E coli O55-B5 affects the localization of RELA protein] (PMID 11991888)
- Phloretin inhibits the reaction [[cobaltous chloride co-treated with lipopolysaccharide, E coli O55-B5] results in increased phosphorylation of RELA protein] (PMID 32408695)
- Resveratrol inhibits the reaction [lipopolysaccharide, E coli O55-B5 affects the localization of RELA protein] (PMID 25651848)
- S-allylmercapto-N-acetylcysteine inhibits the reaction [lipopolysaccharide, E coli O55-B5 results in increased expression of RELA mRNA] (PMID 37369159)
- S-allylmercapto-N-acetylcysteine inhibits the reaction [lipopolysaccharide, E coli O55-B5 results in increased expression of RELA protein] (PMID 37369159)
- sorbinil inhibits the reaction [lipopolysaccharide, E coli O55-B5 affects the localization of RELA protein] (PMID 24021941)
- sorbinil inhibits the reaction [lipopolysaccharide, E coli O55-B5 results in increased phosphorylation of RELA protein] (PMID 24021941)
- Staurosporine inhibits the reaction [lipopolysaccharide, E coli O55-B5 affects the localization of RELA protein] (PMID 24021941)
- Staurosporine inhibits the reaction [lipopolysaccharide, E coli O55-B5 results in increased phosphorylation of RELA protein] (PMID 24021941)
- Synephrine inhibits the reaction [lipopolysaccharide, E coli O55-B5 results in increased phosphorylation of RELA protein] (PMID 24487736)
- Tetrachlorodibenzodioxin promotes the reaction [lipopolysaccharide, E coli O55-B5 results in increased phosphorylation of RELA protein] (PMID 29885354)
- theaflavin-3,3'-digallate inhibits the reaction [lipopolysaccharide, E coli O55-B5 affects the localization of RELA protein] (PMID 27871911)
- TLR4 mRNA promotes the reaction [lipopolysaccharide, E coli O55-B5 results in increased expression of RELA protein modified form] (PMID 29050341)
- USP25 protein affects the reaction [Chloroquine inhibits the reaction [lipopolysaccharide, E coli O55-B5 results in increased activity of and affects the localization of RELA protein]] (PMID 28134560)
- Vehicle Emissions promotes the reaction [lipopolysaccharide, E coli O55-B5 affects the localization of RELA protein] (PMID 11991888)
- zopolrestat inhibits the reaction [lipopolysaccharide, E coli O55-B5 affects the localization of RELA protein] (PMID 24021941)
- zopolrestat inhibits the reaction [lipopolysaccharide, E coli O55-B5 results in increased phosphorylation of RELA protein] (PMID 24021941)
- Acetylcysteine inhibits the reaction [Drugs, Chinese Herbal inhibits the reaction [lipopolysaccharide, E coli O55-B5 results in increased expression of RELB protein]] (PMID 19642688)
- Drugs, Chinese Herbal inhibits the reaction [lipopolysaccharide, E coli O55-B5 results in increased expression of RELB protein] (PMID 19642688)
- [trovafloxacin co-treated with lipopolysaccharide, E coli O55-B5] results in increased expression of RND3 mRNA (PMID 18930950)
- [trovafloxacin co-treated with lipopolysaccharide, E coli O55-B5] results in decreased expression of RNF6 mRNA (PMID 18930950)
- [lipopolysaccharide, E coli O55-B5 co-treated with Cannabidiol] results in increased expression of RORA mRNA (PMID 30742662)
- [lipopolysaccharide, E coli O55-B5 co-treated with Dronabinol] results in increased expression of RORA mRNA (PMID 30742662)
- 3-benzyl-5-((2-nitrophenoxy)methyl)dihydrofuran-2(3H)-one inhibits the reaction [Metformin inhibits the reaction [lipopolysaccharide, E coli O55-B5 results in increased phosphorylation of RPS6KB1 protein]] (PMID 29859833)
- dorsomorphin inhibits the reaction [Metformin inhibits the reaction [lipopolysaccharide, E coli O55-B5 results in increased phosphorylation of RPS6KB1 protein]] (PMID 29859833)
- Metformin inhibits the reaction [lipopolysaccharide, E coli O55-B5 results in increased phosphorylation of RPS6KB1 protein] (PMID 29859833)
